ascofuranone
Homo sapiens, Comparative Toxicogenomics Database, MeSH C006640

Interactions in context:
- ascofuranone inhibits the reaction [Tetradecanoylphorbol Acetate results in increased phosphorylation of BRAF protein] (PMID 17114644)
- ascofuranone inhibits the reaction [Tetradecanoylphorbol Acetate results in increased expression of FOS protein] (PMID 17114644)
- ascofuranone inhibits the reaction [Tetradecanoylphorbol Acetate results in increased activity of and results in increased phosphorylation of MAPK1 protein] (PMID 17114644)
- ascofuranone inhibits the reaction [Tetradecanoylphorbol Acetate results in increased activity of and results in increased phosphorylation of MAPK3 protein] (PMID 17114644)
- ascofuranone inhibits the reaction [Tetradecanoylphorbol Acetate results in increased secretion of MMP9 mRNA] (PMID 17114644)
- ascofuranone inhibits the reaction [Tetradecanoylphorbol Acetate results in increased secretion of MMP9 protein] (PMID 17114644)
- ascofuranone inhibits the reaction [TNF protein results in increased secretion of MMP9 protein] (PMID 17114644)

Effects on cell and tissue processes:
- ascofuranone inhibits the reaction [Tetradecanoylphorbol Acetate results in increased cell chemotaxis], in Bone and Bones, Cell Line, Tumor (PMID 17114644)
